Automatic matches of the figure's words to Homo sapiens gene names (unchecked): PDK1, TSC2, MTOR
Automatic matches of the figure's words to Mus musculus gene names (unchecked): ras, Pdk1, Tsc2, Mtor, Rictor

Caption: The PI3K/PDK1/Akt pathway plays a crucial role in cell functions, such as neuronal survival, differentiation, and proliferation, which contribute to neuronal myelination, migration, and the establishment of neuronal polarity.
Paper: Reducing PDK1/Akt Activity: An Effective Therapeutic Target in the Treatment of Alzheimer’s Disease. Shaobin Yang, et al. Cells. 2022 Jun;11(11):1735. PMC9179555, F4
Pathway figure: Reducing PDK1/Akt Activity: An Effective Therapeutic Target in the Treatment of Alzheimer’s Disease
